RNF7 (ring finger protein 7)
Homo sapiens, UbiBrowser, known E3 ligase substrates

E3 family: F-box

Substrates (1):
- BTRC (beta-transducin repeat containing E3 ubiquitin protein ligase): We also found that SAG-CUL5-mediated ubiquitylation of β-TrCP1 is via the K11 linkage, achieved by SAG binding to K11 linkage E2s, UBCH10/UBE2C and UBE2S, and silencing of either UBCH10 or UBE2S caused β-TrCP1 accumulation.; PMID 27910872
